Reaction: 4-dimethylsulfonio-2-hydroxybutanoate + S-adenosyl-L-homocysteine = 2-hydroxy-4-methylthiobutyrate + S-adenosyl-L-methionine
Not balanced or not checked.
Compounds:
- 4-dimethylsulfonio-2-hydroxybutanoate (MNXM1092895; biggM:dmshb)
- S-adenosyl-L-homocysteine (MNXM1102167; chebi:57856), C14H20N6O5S, charge 0, SMILES NC1=NC=NC2=C1N=CN2[C@@H]1O[C@H](CSCC[C@H]([NH3+])C(=O)[O-])[C@@H](O)[C@H]1O
- 2-hydroxy-4-methylthiobutyrate (MNXM1093396; biggM:mthb)
- S-adenosyl-L-methionine (MNXM1363767; chebi:59789), C15H23N6O5S, charge 1, SMILES C[S+](CC[C@H]([NH3+])C(=O)[O-])C[C@H]1O[C@@H](N2C=NC3=C2N=CN=C3N)[C@H](O)[C@@H]1O

The same reaction in each source database:
- BiGG: S-Adenosyl-L-homocysteine + 4-dimethylsulfonio-2-hydroxybutanoate = S-Adenosyl-L-methionine + 2-hydroxy-4-methylthiobutyrate

Names: Dimethylsulfonio-2-hydroxybutyrate S-methyltransferase

Source identifiers: BiGG MTHBMT_c
MetaNetX MNXR159724
